CTP biosynthesis via de novo pathway in Saccharophagus degradans (strain 2-40 / ATCC 43961 / DSM 17024)

Class: Pyrimidine metabolism

Sub-pathway: UDP from UMP (UMPK route)
Step 1 of 1: Uridylate kinase, gene pyrH (Sde_2595), UniProt Q21HH4, EC 2.7.4.22
  UMP + ATP = UDP + ADP [RHEA:24400]
  Regulation: Allosterically activated by GTP. Inhibited by UTP.
  Location: Cytoplasm
  Evidence for the pathway: by sequence model

Sub-pathway: CTP from UDP
Step 2 of 2: CTP synthase, gene pyrG (Sde_1243), UniProt Q21LC4, EC 6.3.4.2
  UTP + L-glutamine + ATP + H2O = CTP + L-glutamate + ADP + phosphate + 2 H(+) [RHEA:26426]
  L-glutamine + H2O = L-glutamate + NH4(+) [RHEA:15889]
  UTP + NH4(+) + ATP = CTP + ADP + phosphate + 2 H(+) [RHEA:16597]
  Regulation: Allosterically activated by GTP, when glutamine is the substrate; GTP has no effect on the reaction when ammonia is the substrate. The allosteric effector GTP functions by stabilizing the protein conformation that binds the tetrahedral intermediate(s) formed during glutamine hydrolysis. Inhibited by the product CTP, via allosteric rather than competitive inhibition.
  Function: Catalyzes the ATP-dependent amination of UTP to CTP with either L-glutamine or ammonia as the source of nitrogen. Regulates intracellular CTP levels through interactions with the four ribonucleotide triphosphates.
  Evidence for the pathway: by sequence model
